MNXR184733: reaction in the MetaNetX namespace

Reaction: B12-Methylmalonyl-CoA-Mutase (MNXM1101059) + RH (MNXM730255) = Protein-Histidines (MNXM680853) + adenosylcob(III)alamin-[corrinoid adenosyltranferase] (MNXM743792)
Not balanced or not checked.
Compounds:
- B12-Methylmalonyl-CoA-Mutase (MNXM1101059; seedM:cpd36649), C78H106CoN21O18P*2, charge -1, SMILES [*][NH2+][C@@H](CC1=CN=CN1[Co-3]123(C[C@H]4O[C@@H](N5C=NC6=C(N)N=CN=C65)[C@H](O)[C@@H]4O)N4C5=C(CCC(N)=O)[C@](C)(CC(N)=O)C4=C(C)C4=[N+]1[C@@](C)([C@H]1[C@H](CC(N)=O)[C@@](C)(CCC(=O)NC[C@@H](C)OP(=O)([O-])O[C@H]6[C@@H](O)[C@@H](N7C=NC8=CC(C)=C(C)C=C87)O[C@@H]6CO)C(=C(C)C6=[N+]2C(=C5)C(C)(C)[C@@H]6CCC(N)=O)N13)[C@@](C)(CC(N)=O)[C@@H]4CCC(N)=O)C([*])=O
- RH (MNXM730255; seedM:cpd11855), *, charge 0, SMILES [*]
- Protein-Histidines (MNXM680853; seedM:cpd27934), C6H8N3O*2, charge 1, SMILES [*][NH2+][C@@H](CC1=CNC=N1)C([*])=O
- adenosylcob(III)alamin-[corrinoid adenosyltranferase] (MNXM743792; metacycM:B12-Corrinoid-Adenosyltranferase), C72H100CoN18O17P*, charge 0, SMILES [*].CC1=C(C)C=C2C(=C1)N=CN2[C@H]1O[C@H](CO)[C@@H](OP(=O)([O-])O[C@@H](C)CNC(=O)CC[C@]2(C)C3=C(C)C4=[N+]5C(=CC6=[N+]7C(=C(C)C8=[N+]9[C@@](C)([C@@H]([C@@H]2CC(N)=O)N3[Co-2]579C[C@H]2O[C@@H](N3C=NC5=C(N)N=CN=C53)[C@H](O)[C@@H]2O)[C@@](C)(CC(N)=O)[C@@H]8CCC(N)=O)[C@@](C)(CC(N)=O)[C@@H]6CCC(N)=O)C(C)(C)[C@@H]4CCC(N)=O)[C@H]1O

The same reaction in each source database:
- ModelSEED rxn42654: Protein-Histidines + B12-Corrinoid-Adenosyltranferase = RH + B12-Methylmalonyl-CoA-Mutase
